MNXR104244: Salmochelin s2 Fe III reduction and offloading

Reaction: FADH2 + 2 Salmochelin-S2-Fe-III = FAD + 2 Fe(2+) + 2 Salmochelin-S2
Not balanced or not checked.
Compounds:
- FADH2 (MNXM1105762; chebi:58307), C27H33N9O15P2, charge -2, SMILES CC1=CC2=C(C=C1C)N(C[C@H](O)[C@H](O)[C@H](O)COP(=O)([O-])OP(=O)([O-])OC[C@H]1O[C@@H](N3C=NC4=C3N=CN=C4N)[C@H](O)[C@@H]1O)C1=C(N2)C(=O)NC(=O)N1
- Salmochelin-S2-Fe-III (MNXM146230; biggM:salchs2fe)
- FAD (MNXM1364149; chebi:57692), C27H33N9O15P2, charge 0, SMILES CC1=CC2=C(C=C1C)N(C[C@H](O)[C@H](O)[C@H](O)COP(=O)(O)OP(=O)(O)OC[C@H]1O[C@@H](N3C=NC4=C3N=CN=C4N)[C@H](O)[C@@H]1O)C1=NC(=O)NC(=O)C1=N2
- Fe(2+) (MNXM1370983; chebi:29033), Fe, charge 2, SMILES [Fe+2]
- Salmochelin-S2 (MNXM146229; biggM:salchs2)

The same reaction in each source database:
- BiGG SALCHS2FER1 (Salmochelin s2 Fe III reduction and offloading): Flavin adenine dinucleotide oxidized + 2 Fe2+ mitochondria + 2 H+ + 2 Salmochelin-S2 = Flavin adenine dinucleotide reduced + 2 Salmochelin-S2-Fe-III
